Pathway figure: Mechanistic studies based on Fe4
Paper: Rationally designed Fe-cyclopentadienone with unique orientations for efficient asymmetric hydrogenation of acylsilanes. Chaochao Xie, et al. Nat Commun. 2026;17(NA). PMC12858946, F6
Possible Homo sapiens genes, matched automatically to the figure's text: AR, ATM, HT

Caption: a Deuterium experiments indicate the presence of transfer hydrogenation and a kinetic isotope effect (KIE) in the catalytic system. b Dimensional NMR tests reveal that Fe4 maintains similar 3D structures in both solid and solution states. c DFT calculations of reaction pathway. Calculations identify additional stabilizing factors, such as hydrogen bonds, that help stabilize the 3D structure of Fe4. The calculated transition states, TSS and TSR, show that the C–H···O contact (b₆ = 2.354 Å) is the major contributor to enantiocontrol
